A biochemical reaction

## Equation
Propanoyl-CoA + FAD <=> FADH2 + Propenoyl-CoA

## Substrate-product pairs
* Propanoyl-CoA / Propenoyl-CoA (RC00095)
* FAD / FADH2 (RC00126)

## Pathways
* beta-Alanine metabolism (map00410)

Name of this reaction: propanoyl-CoA:electron-transfer flavoprotein 2,3-oxidoreductase
KEGG reaction R00924

## Orthologs
* acyl-CoA dehydrogenase (ACADM, acd, K00249): human ACADM; Arabidopsis IBR3

## Cross-references
* RHEA: 31290
